Conditional Knockout of Pdha1 in Mouse Hippocampus Impairs Cognitive Function: The Possible Involvement of Lactate
Conditional Knockout of Pdha1 in Mouse Hippocampus Impairs Cognitive Function: The Possible Involvement of Lactate. Wanxin Chen, et al. Front Neurosci. 2021;15:767560. PMC8552971, F6

Schematic diagram of cognitive function impaired by abnormal lactate metabolism in Pdha1–/– mice. Due to decreased PDC activity, lactate abnormally increases, and excessive lactate transport through MCTs leads to tissue microenvironment acidification. Increased lactate also inhibits the cAMP/PKA/CREB signaling pathway by activating HCAR1, resulting in the decline of cognitive function in mice.
